Organism: Homo sapiens
Category: Protein Pathway

Steps
1. Adenosine triphosphate + L-Asparagine + tRNA(Asn) <=> Adenosine monophosphate + L-Asparaginyl-tRNA(Asn) + Pyrophosphate; enzyme: Asparagine--tRNA ligase, cytoplasmic (NARS1); EC 6.1.1.22; in Cytoplasm
2. Large 60S Ribosomal Subunit (Homo sapiens)_Small 40S Ribosomal Subunit (Homo sapiens)_mRNA (RPL28, RPL23, RPL37A, RPL10, RPLP2, RPL27, RPL30, RPL13, RPL36A, RPL17, RPLP0, RPL11, RPL29, RPL6, RPL23A, RPL12, RPL4, RPL41, RPL8, RPL19, RPL14, RPL35A, RPL10A, RPL13A, RPL38, RPL5, RPL7, RPL15, RPL3, RPLP1, RPL31, RPL34, RPL26, RPL18, RPL37, RPL9, RPL18A, RPL22, RPL36, RPL24, UBA52, RPL35, RPL32, RPL21, RPL7A, RPL27A, RPL39, RACK1, RPS6, RPS8, RPS20, RPS27, FAU, RPS11, RPS23, RPS29, RPS15A, RPS17, RPS26, RPS3, RPS14, RPS12, RPS19, RPSA, RPS24, RPS4X, RPS7, RPS16, RPS28, RPS15, RPS9, RPS10, RPS21, RPS13, RPS3A, RPS18, RPS5, RPS2, RPS25) + L-Asparaginyl-tRNA(Asn) => L-Asparaginyl-tRNA(Asn)_Large 60S Ribosomal Subunit (Homo sapiens)_Small 40S Ribosomal Subunit (Homo sapiens)_mRNA (RPL28, RPL23, RPL37A, RPL10, RPLP2, RPL27, RPL30, RPL13, RPL36A, RPL17, RPLP0, RPL11, RPL29, RPL6, RPL23A, RPL12, RPL4, RPL41, RPL8, RPL19, RPL14, RPL35A, RPL10A, RPL13A, RPL38, RPL5, RPL7, RPL15, RPL3, RPLP1, RPL31, RPL34, RPL26, RPL18, RPL37, RPL9, RPL18A, RPL22, RPL36, RPL24, UBA52, RPL35, RPL32, RPL21, RPL7A, RPL27A, RPL39, RACK1, RPS6, RPS8, RPS20, RPS27, FAU, RPS11, RPS23, RPS29, RPS15A, RPS17, RPS26, RPS3, RPS14, RPS12, RPS19, RPSA, RPS24, RPS4X, RPS7, RPS16, RPS28, RPS15, RPS9, RPS10, RPS21, RPS13, RPS3A, RPS18, RPS5, RPS2, RPS25); in Cytoplasm

Linked pathways
Aspartate Metabolism (SMP0000067) via L-Asparagine

Proteins
60S ribosomal protein L10 (RPL10, P27635); 60S ribosomal protein L10a (RPL10A, P62906); 60S ribosomal protein L11 (RPL11, P62913); 60S ribosomal protein L12 (RPL12, P30050); 60S ribosomal protein L13 (RPL13, P26373); 60S ribosomal protein L13a (RPL13A, P40429); 60S ribosomal protein L14 (RPL14, P50914); 60S ribosomal protein L15 (RPL15, P61313); 60S ribosomal protein L17 (RPL17, P18621); 60S ribosomal protein L18 (RPL18, Q07020); 60S ribosomal protein L18a (RPL18A, Q02543); 60S ribosomal protein L19 (RPL19, P84098); 60S ribosomal protein L21 (RPL21, P46778); 60S ribosomal protein L23 (RPL23, P62829); 60S ribosomal protein L23a (RPL23A, P62750); 60S ribosomal protein L24 (RPL24, P83731); 60S ribosomal protein L26 (RPL26, P61254); 60S ribosomal protein L27 (RPL27, P61353); 60S ribosomal protein L27a (RPL27A, P46776); 60S ribosomal protein L28 (RPL28, P46779); 60S ribosomal protein L3 (RPL3, P39023); 60S ribosomal protein L30 (RPL30, P62888); 60S ribosomal protein L31 (RPL31, P62899); 60S ribosomal protein L32 (RPL32, P62910); 60S ribosomal protein L34 (RPL34, P49207); 60S ribosomal protein L35 (RPL35, P42766); 60S ribosomal protein L41 (RPL41, P62945); 60S ribosomal protein L5 (RPL5, P46777); 60S ribosomal protein L6 (RPL6, Q02878); 60S ribosomal protein L35a (RPL35A, P18077); 60S ribosomal protein L36 (RPL36, Q9Y3U8); 60S ribosomal protein L36a (RPL36A, P83881); 60S ribosomal protein L37 (RPL37, P61927); 60S ribosomal protein L37a (RPL37A, P61513); 60S ribosomal protein L38 (RPL38, P63173); 60S ribosomal protein L39 (RPL39, P62891); 60S ribosomal protein L4 (RPL4, P36578); Ubiquitin-60S ribosomal protein L40 (UBA52, P62987); 60S ribosomal protein L7 (RPL7, P18124); 60S ribosomal protein L7a (RPL7A, P62424); 60S ribosomal protein L8 (RPL8, P62917); 60S ribosomal protein L9 (RPL9, P32969); 60S acidic ribosomal protein P0 (RPLP0, P05388); 60S acidic ribosomal protein P1 (RPLP1, P05386); 60S acidic ribosomal protein P2 (RPLP2, P05387); Asparagine--tRNA ligase, cytoplasmic (NARS1, O43776); 40S ribosomal protein S13 (RPS13, P62277); 40S ribosomal protein S12 (RPS12, P25398); 40S ribosomal protein S11 (RPS11, P62280); 40S ribosomal protein S10 (RPS10, P46783); 40S ribosomal protein S30 (FAU, P62861); 40S ribosomal protein S16 (RPS16, P62249); 40S ribosomal protein S15a (RPS15A, P62244); 40S ribosomal protein S15 (RPS15, P62841); 40S ribosomal protein S14 (RPS14, P62263); 40S ribosomal protein S23 (RPS23, P62266); 40S ribosomal protein S27 (RPS27, P42677); 40S ribosomal protein S21 (RPS21, P63220); 40S ribosomal protein S20 (RPS20, P60866); 40S ribosomal protein S2 (RPS2, P15880); 40S ribosomal protein S19 (RPS19, P39019); 40S ribosomal protein S18 (RPS18, P62269); 40S ribosomal protein S17 (RPS17, P08708); 40S ribosomal protein S26 (RPS26, P62854); 40S ribosomal protein S25 (RPS25, P62851); 40S ribosomal protein S24 (RPS24, P62847); 40S ribosomal protein S6 (RPS6, P62753); 40S ribosomal protein S5 (RPS5, P46782); Receptor of activated protein C kinase 1 (RACK1, P63244); 40S ribosomal protein S4, X isoform (RPS4X, P62701); 40S ribosomal protein S3a (RPS3A, P61247); 40S ribosomal protein S3 (RPS3, P23396); 40S ribosomal protein S29 (RPS29, P62273); 40S ribosomal protein S28 (RPS28, P62857); 60S ribosomal protein L29 (RPL29, P47914); 60S ribosomal protein L22 (RPL22, P35268); 40S ribosomal protein S8 (RPS8, P62241); 40S ribosomal protein S7 (RPS7, P62081); 40S ribosomal protein SA (RPSA, P08865); 40S ribosomal protein S9 (RPS9, P46781)

Metabolites
Adenosine monophosphate; Adenosine triphosphate; L-Asparagine; Pyrophosphate

Description
Protein synthesis is an essential life process that builds the important large amino acid macromolecules that function as enzymes, antibodies, and cellular structural components. Although synthesis begins with the transcription of DNA into RNA, this pathway depicts the reactions that occur during translation. Transcribed messenger RNA (mRNA), which contains the genetic code to direct protein synthesis, is transported out of the nucleus and becomes bound to ribosomes in the cytoplasm or endoplasmic reticulum. The amino acids required to assemble polypeptide chains are delivered to the ribosomes using transfer RNA (tRNA). Each tRNA molecule has both a binding site for a specific amino acid and a three-nucleotide sequence called the anticodon that forms three complementary base pairs with an mRNA codon. Charging or loading the appropriate amino acid onto its tRNA is carried out by an aminoacyl-tRNA synthetase (aaRS or ARS), also called tRNA-ligase. This enzyme catalyzes the esterification of an amino acid to one of all its compatible tRNAs to form an aminoacyl-tRNA. Each of the twenty amino acids has a corresponding aa-tRNA made by a specific aminoacyl-tRNA synthetase. Ribosomes match the anticodons of the charged tRNA molecules with successive codons of the mRNA. After a match is found, the ribosome transfers the amino acid from the matching tRNA onto the growing peptide chain via a reaction termed peptide condensation, and the tRNAs, no longer carrying amino acids, are released.

References
PMID 12962325, PMID 8706699, PMID 15461802, PMID 14702039, PMID 10591208, PMID 8268230, PMID 11875025, PMID 7772601

Pathway: Protein Synthesis: Asparagine (SMP0111854, PW112910)